Organism: Synechococcus sp. (strain CC9311)

Sub-pathway: glycine from L-serine
Step 1 of 1: Serine hydroxymethyltransferase, gene glyA (sync_0300), UniProt Q0IDD8, EC 2.1.2.1
  (6R)-5,10-methylene-5,6,7,8-tetrahydrofolate + glycine + H2O = (6S)-5,6,7,8-tetrahydrofolate + L-serine [RHEA:15481]
  Cofactors: pyridoxal 5'-phosphate
  Location: Cytoplasm
  Function: Catalyzes the reversible interconversion of serine and glycine with tetrahydrofolate (THF) serving as the one-carbon carrier. This reaction serves as the major source of one-carbon groups required for the biosynthesis of purines, thymidylate, methionine, and other important biomolecules. Also exhibits THF-independent aldolase activity toward beta-hydroxyamino acids, producing glycine and aldehydes, via a retro-aldol mechanism.
  Evidence for the pathway: by sequence model

Pathway: glycine biosynthesis (amino-acid biosynthesis) in Synechococcus sp. (strain CC9311).
